A drug

Properties
Formula: C46H80N2O13
Exact mass: 868.5660
Mol weight: 869.13

Efficacy
Antibacterial (veterinary), Protein biosynthesis inhibitor

Targets
50S ribosomal subunit

Pathways of the targets
Ribosome (ko03010)

Class
Antibacterial
DG01551  Macrolide antibiotic
DG01876  16-Membered ring macrolide antibiotic

The drug described above: Tilmicosin (USP/INN)
KEGG drug D02492
Also called: TMS; Micotil (TN)

Classification
Drug groups > Antibacterial > DG01551  Macrolide antibiotic > DG01876  16-Membered ring macrolide antibiotic > DG01435  Tilmicosin
Antimicrobials > Antibacterials > Protein biosynthesis inhibitor > Macrolide

Comment
Chemical structure group: DG01435

Cross-references
CAS: 108050-54-0
PubChem: 7849536
ChEBI: 195409
LigandBox: D02492
NIKKAJI: J410.842F
